1'-carboxy-chondrochloren decarboxylase
Rhea reaction RHEA:81495

Enzyme classification: EC 4.1.1.129, 1'-carboxy-chondrochloren decarboxylase
Equation: 1'-carboxy-chondrochloren B + FAD + 2 H(+) = chondrochloren B + FADH2 + CO2
Left side:
- 1'-carboxy-chondrochloren B [1'-carboxy-chondrochloren B(1−)]: CHEBI:231890; formula C29H43ClNO9, charge -1; SMILES CCCC[C@@H](C)[C@H](O)[C@H](C)C(=O)/C(C)=C/[C@@H](OC)[C@@H](O)[C@@H](OCC)C(=O)N[C@H](Cc1ccc(O)c(Cl)c1)C(=O)[O-]
- FAD [FAD(3−)]: CHEBI:57692; formula C27H30N9O15P2, charge -3; SMILES Cc1cc2nc3c(=O)[n-]c(=O)nc-3n(C[C@H](O)[C@H](O)[C@H](O)COP(=O)([O-])OP(=O)([O-])OC[C@H]3O[C@@H](n4cnc5c(N)ncnc54)[C@H](O)[C@@H]3O)c2cc1C
- 2 x H(+) [hydron]: CHEBI:15378; formula H, charge 1; SMILES [H+]
Right side:
- chondrochloren B: CHEBI:132442; formula C28H42ClNO7, charge 0; SMILES CCCC[C@@H](C)[C@H](O)[C@H](C)C(=O)/C(C)=C/[C@@H](OC)[C@@H](O)[C@@H](OCC)C(=O)N/C=C\c1ccc(O)c(Cl)c1
- FADH2 [FADH2(2−)]: CHEBI:58307; formula C27H33N9O15P2, charge -2; SMILES Cc1cc2c(cc1C)N(C[C@H](O)[C@H](O)[C@H](O)COP(=O)([O-])OP(=O)([O-])OC[C@H]1O[C@@H](n3cnc4c(N)ncnc43)[C@H](O)[C@@H]1O)c1[nH]c(=O)[nH]c(=O)c1N2
- CO2 [carbon dioxide]: CHEBI:16526; formula CO2, charge 0; SMILES O=C=O
Reaction SMILES (left to right): CCCC[C@@H](C)[C@H](O)[C@H](C)C(=O)/C(C)=C/[C@@H](OC)[C@@H](O)[C@@H](OCC)C(=O)N[C@H](CC1=CC=C(O)C(Cl)=C1)C(=O)[O-].CC1=CC2=C(C=C1C)N(C[C@H](O)[C@H](O)[C@H](O)COP(=O)([O-])OP(=O)([O-])OC[C@H]1O[C@@H](N3C=NC4=C3N=CN=C4N)[C@H](O)[C@@H]1O)C1=NC(=O)[N-]C(=O)C1=N2.[H+].[H+]>>CCCC[C@@H](C)[C@H](O)[C@H](C)C(=O)/C(C)=C/[C@@H](OC)[C@@H](O)[C@@H](OCC)C(=O)N/C=C\C1=CC=C(O)C(Cl)=C1.CC1=CC2=C(C=C1C)N(C[C@H](O)[C@H](O)[C@H](O)COP(=O)([O-])OP(=O)([O-])OC[C@H]1O[C@@H](N3C=NC4=C3N=CN=C4N)[C@H](O)[C@@H]1O)C1=C(N2)C(=O)NC(=O)N1.O=C=O
Status: approved, chemically balanced.
Cross-references: MetaCyc RXN-17064; KEGG R13352

Enzymes curated in Swiss-Prot (1 proteins, 1 organisms):
- Chondromyces crocatus: cndG, 1'-carboxy-chondrochloren decarboxylase (B9ZUK6; physiological direction left-to-right; experimental; PMID:20080978)

Literature: PMID:20080978
